Target: FZD9+LRP6
Organism: Homo sapiens
Identifier: complex of O00144_O75581

Regulation collected from pathway and interaction resources:
WNT2 (Protein Wnt-2) acts on FZD9+LRP6 [CellChatDB, CellPhoneDB, Cellinker, ICELLNET; PMID 12138115, 23209147, 19038973, 24032637, 35303793]
WNT1 (Proto-oncogene Wnt-1) acts on FZD9+LRP6 [CellChatDB, CellPhoneDB, HPMR; PMID 23209147, 9147651]
WNT3A (Protein Wnt-3a) acts on FZD9+LRP6 [CellChatDB, CellPhoneDB, Cellinker; PMID 18606138, 23209147]
WNT7A (Protein Wnt-7a) acts on FZD9+LRP6 [CellChatDB, CellPhoneDB, Cellinker, ICELLNET; PMID 15705594, 23209147]
WNT9B (Protein Wnt-9b) acts on FZD9+LRP6 [CellChatDB, CellPhoneDB, Cellinker; PMID 20093360, 23209147]
WNT10A (Protein Wnt-10a) acts on FZD9+LRP6 [CellChatDB, Cellinker; PMID 23209147]
WNT10B (Protein Wnt-10b) acts on FZD9+LRP6 [CellChatDB, Cellinker; PMID 23209147]
WNT16 (Protein Wnt-16) acts on FZD9+LRP6 [CellChatDB, CellPhoneDB, Cellinker; PMID 23209147]
WNT2B (Protein Wnt-2b) acts on FZD9+LRP6 [CellChatDB, CellPhoneDB, Cellinker; PMID 23209147]
WNT3 (Proto-oncogene Wnt-3) acts on FZD9+LRP6 [CellChatDB, CellPhoneDB, HPMR; PMID 23209147]
WNT4 (Protein Wnt-4) acts on FZD9+LRP6 [CellChatDB, CellPhoneDB, Cellinker; PMID 23209147]
WNT5B (Protein Wnt-5b) acts on FZD9+LRP6 [CellPhoneDB, Cellinker; PMID 11029007]
WNT6 (Protein Wnt-6) acts on FZD9+LRP6 [CellChatDB, CellPhoneDB, Cellinker; PMID 23209147]
WNT7B (Protein Wnt-7b) acts on FZD9+LRP6 [CellChatDB, CellPhoneDB, Cellinker; PMID 23209147]
WNT8A (Protein Wnt-8a) acts on FZD9+LRP6 [CellChatDB, CellPhoneDB, Cellinker; PMID 23209147]
WNT8B (Protein Wnt-8b) acts on FZD9+LRP6 [CellChatDB, CellPhoneDB, Cellinker; PMID 23209147]
WNT9A (Protein Wnt-9a) acts on FZD9+LRP6 [CellChatDB, CellPhoneDB, Cellinker; PMID 23209147]
Signalling regulators without a cited paper, each inhibits FZD9+LRP6: APCDD1, RNF43, ZNRF3 [CellChatDB-cofactors]
Signalling regulators without a cited paper, each activates FZD9+LRP6: BAMBI [CellChatDB-cofactors]

Intercellular roles and location: cell surface, cell surface ligand, intracellular, plasma membrane, receptor, transmembrane